MNXR147121: dolichyl-diphosphate phosphohydrolase

Reaction: dolichyl phosphate + 2 H(+) + phosphate = dolichyl diphosphate + H2O
Mass and charge balanced.
Compounds:
- dolichyl phosphate (MNXM1107957; chebi:16214), C25H45O4P, charge 0, SMILES CC(C)=CCC/C(C)=C/CC/C(C)=C/CC/C(C)=C\CCC(C)CCOP(=O)(O)O
- H(+) (MNXM1; mnx:PROTON), H, charge 1, SMILES [H+]
- phosphate (MNXM9; chebi:43474), HO4P, charge -2, SMILES [H]OP(=O)([O-])[O-]
- dolichyl diphosphate (MNXM726930; chebi:15750), C25H46O7P2, charge 0, SMILES CC(C)=CCC/C(C)=C/CC/C(C)=C/CC/C(C)=C\CCC(C)CCOP(=O)(O)OP(=O)(O)O
- H2O (WATER; mnx:WATER), H2O, charge 0, SMILES [H]O[H]
EC numbers: 3.6.1.43 (dolichyldiphosphatase)

The same reaction in each source database:
- KEGG R01004 (dolichyl-diphosphate phosphohydrolase): Dolichyl diphosphate + H2O <=> Dolichyl phosphate + Orthophosphate
